MetaCyc pathway class: Chlorotoluene Degradation

ModelSEED biochemistry holds 31 reactions in this class.

Broader classes: Chloroaromatic Compound Degradation; Chlorinated Compound Degradation; Aromatic Compound Degradation; Degradation/Utilization/Assimilation

Narrower classes: 3 Chlorotoluene Degradation; Dichlorotoluene Degradation

Pathways whose reactions all fall in this class (5):
- 2,4-dichlorotoluene degradation (10 reactions)
- 2,5-dichlorotoluene degradation (8 reactions)
- 3,4-dichlorotoluene degradation (7 reactions)
- 3-chlorotoluene degradation I (2 reactions)
- 3-chlorotoluene degradation II (4 reactions)